# HmgQ regulon

Organism: Shewanella sp W3-18-1
Source: RegPrecise 3
Regulator type: Transcription factor
Regulation mode: activator (repressor)
Size: 3 genes in 2 operons
Method: comparative genomics reconstruction; positions are relative to the first gene's start codon

Regulated operons:
- hmgQ. Site: ATCTAAAAATTAGAT at -79 (score 5.8). Genes: hmgQ (Sputw3181_2353): Tyrosine degradation transcriptional regulator, LysR family.
- hmgA-hpd. Site: ATCTAATTTTTAGAT at -128 (score 5.8). Genes: hmgA (Sputw3181_2354): Homogentisate 1,2-dioxygenase (EC 1.13.11.5); hpd (Sputw3181_2355): 4-hydroxyphenylpyruvate dioxygenase (EC 1.13.11.27).

Biological process: Tyrosine degradation
Effector: 4-hydroxyphenylpyruvate
Regulator family: LysR
Regulator locus tag: Sputw3181_2353
Regulog: HmgQ - Shewanellaceae
